Reaction: alpha-D-glucose + alpha-D-mannose 1-phosphate = beta-D-mannosyl-(1->4)-D-glucose + phosphate
Mass and charge balanced.
Compounds:
- alpha-D-glucose (MNXM1105027; chebi:17925), C6H12O6, charge 0, SMILES OC[C@H]1O[C@H](O)[C@H](O)[C@@H](O)[C@@H]1O
- alpha-D-mannose 1-phosphate (MNXM1106057; chebi:58409), C6H11O9P, charge -2, SMILES O=P([O-])([O-])O[C@H]1O[C@H](CO)[C@@H](O)[C@H](O)[C@@H]1O
- beta-D-mannosyl-(1->4)-D-glucose (MNXM16324; chebi:64351), C12H22O11, charge 0, SMILES OC[C@H]1O[C@@H](O[C@H]2[C@H](O)[C@@H](O)C(O)O[C@@H]2CO)[C@@H](O)[C@@H](O)[C@@H]1O
- phosphate (MNXM9; chebi:43474), HO4P, charge -2, SMILES [H]OP(=O)([O-])[O-]

The same reaction in each source database:
- ModelSEED: Phosphate + 4-O-beta-D-Mannopyranosyl-D-glucopyranose = D-Mannose1-phosphate + alpha-D-Glucose

Names: 4-O-beta-D-mannopyranosyl-D-glucopyranose:phosphate alpha-D-mannosyltransferase; R09943; 4-O-beta-D-mannosyl-D-glucose phosphorylase
EC numbers: 2.4.1.281 (4-O-beta-D-mannosyl-D-glucose phosphorylase)
Source identifiers: ModelSEED rxn16788
MetaNetX MNXR173883
